Text mining of the figure suggests these Homo sapiens genes: MTOR, PML, FASN, IDH2
Text mining of the figure suggests these Mus musculus genes: Mtor, Pml, Fasn, Idh2

Caption: PI3K–AKT signalling promotes the production of reactive oxygen species (ROS) by repressing the forkhead box O (FOXO)-mediated stress response. This is accompanied by increased glycolysis and activation of mTOR, which promotes cell cycling of haematopoietic stem cells (HSCs) (indicated by green background). MYC controls the balance between HSC self-renewal and differentiation, (indicated by pink background). Gln is converted to glutamate by glutaminase, which is under the control of MYC, in part through microRNA-23 (miR-23), and its role in stem cell homeostasis is currently being elucidated. The promyelocytic leukaemia protein (PML)–peroxisome proliferator activator receptor-δ (PPARδ) pathway for fatty acid oxidation (FAO) is required for long-term haematopoietic stem cell (LT-HSC) self-renewal and quiescence (indicated by orange background). Isocitrate dehydrogenases (IDHs) are a family of enzymes that are responsible for catalyzing the oxidative decarboxylation of isocitrate into α-chetoglutarate (αKG). IDH1 functions in the cytosol and peroxisomes, whereas IDH2 and IDH3 are both localized in the mitochondria. Dashed arrows indicate transport between mitochondria and the cytosol. Question marks indicate interesting links between metabolic programmes, although these connections have not been formally tested in stem cells. Acetyl-CoA, acetyl-coenzyme A; FASN, fatty acid synthase; LKB1, liver kinase B1; PDH, pyruvate dehydrogenase; PDK, pyruvate dehydrogenase kinase; TCA cycle, tricarboxylic acid cycle.
Paper: Metabolic requirements for the maintenance of self-renewing stem cells. Keisuke Ito, et al. Nat Rev Mol Cell Biol. ;15(4):243-256. PMC4095859, F3
Pathway figure: Metabolic requirements for the maintenance of self-renewing stem cells
